# PBAF complex (Polybromo- and BAF containing complex) 3

Organism: Homo sapiens

## Subunits
Actin-like protein 6A (ACTL6A, UniProt O96019). Involved in transcriptional activation and repression of select genes by chromatin remodeling (alteration of DNA-nucleosome topology). Required for maximal ATPase activity of SMARCA4/BRG1/BAF190A and for association of the SMARCA4/BRG1/BAF190A containing remodeling complex BAF with chromatin/nuclear matrix. Belongs to the neural progenitors-specific chromatin remodeling complex (npBAF complex) and is required for the proliferation of neural progenitors. During neural development a switch from a stem/progenitor to a post-mitotic chromatin remodeling mechanism occurs as neurons exit the cell cycle and become committed to their adult state. The transition from proliferating neural stem/progenitor cells to post-mitotic neurons requires a switch in subunit composition of the npBAF and nBAF complexes. As neural progenitors exit mitosis and differentiate into neurons, npBAF complexes which contain ACTL6A/BAF53A and PHF10/BAF45A, are exchanged for homologous alternative ACTL6B/BAF53B and DPF1/BAF45B or DPF3/BAF45C subunits in neuron-specific complexes (nBAF). The npBAF complex is essential for the self-renewal/proliferative capacity of the multipotent neural stem cells. The nBAF complex along with CREST plays a role regulating the activity of genes essential for dendrite growth (By similarity). Component of the NuA4 histone acetyltransferase (HAT) complex which is involved in transcriptional activation of select genes principally by acetylation of nucleosomal histones H4 and H2A. This modification may both alter nucleosome - DNA interactions and promote interaction of the modified histones with other proteins which positively regulate transcription. This complex may be required for the activation of transcriptional programs associated with oncogene and proto-oncogene mediated growth induction, tumor suppressor mediated growth arrest and replicative senescence, apoptosis, and DNA repair. NuA4 may also play a direct role in DNA repair when recruited to sites of DNA damage. Putative core component of the chromatin remodeling INO80 complex which is involved in transcriptional regulation, DNA replication and probably DNA repair.
AT-rich interactive domain-containing protein 2 (ARID2, UniProt Q68CP9). Involved in transcriptional activation and repression of select genes by chromatin remodeling (alteration of DNA-nucleosome topology). Required for the stability of the SWI/SNF chromatin remodeling complex SWI/SNF-B (PBAF). May be involved in targeting the complex to different genes. May be involved in regulating transcriptional activation of cardiac genes.
Protein polybromo-1 (PBRM1, UniProt Q86U86). Involved in transcriptional activation and repression of select genes by chromatin remodeling (alteration of DNA-nucleosome topology). Acts as a negative regulator of cell proliferation.
Transcription activator BRG1 (SMARCA4, UniProt P51532), EC 3.6.4.-. Transcriptional coactivator cooperating with nuclear hormone receptors to potentiate transcriptional activation. Component of the CREST-BRG1 complex, a multiprotein complex that regulates promoter activation by orchestrating a calcium-dependent release of a repressor complex and a recruitment of an activator complex. In resting neurons, transcription of the c-FOS promoter is inhibited by BRG1-dependent recruitment of a phospho-RB1-HDAC repressor complex. Upon calcium influx, RB1 is dephosphorylated by calcineurin, which leads to release of the repressor complex. At the same time, there is increased recruitment of CREBBP to the promoter by a CREST-dependent mechanism, which leads to transcriptional activation. The CREST-BRG1 complex also binds to the NR2B promoter, and activity-dependent induction of NR2B expression involves a release of HDAC1 and recruitment of CREBBP. Belongs to the neural progenitors-specific chromatin remodeling complex (npBAF complex) and the neuron-specific chromatin remodeling complex (nBAF complex). During neural development a switch from a stem/progenitor to a post-mitotic chromatin remodeling mechanism occurs as neurons exit the cell cycle and become committed to their adult state. The transition from proliferating neural stem/progenitor cells to post-mitotic neurons requires a switch in subunit composition of the npBAF and nBAF complexes. As neural progenitors exit mitosis and differentiate into neurons, npBAF complexes which contain ACTL6A/BAF53A and PHF10/BAF45A, are exchanged for homologous alternative ACTL6B/BAF53B and DPF1/BAF45B or DPF3/BAF45C subunits in neuron-specific complexes (nBAF). The npBAF complex is essential for the self-renewal/proliferative capacity of the multipotent neural stem cells. The nBAF complex along with CREST plays a role regulating the activity of genes essential for dendrite growth. SMARCA4/BAF190A may promote neural stem cell self-renewal/proliferation by enhancing Notch-dependent proliferative signals, while concurrently making the neural stem cell insensitive to SHH-dependent differentiating cues (By similarity). Acts as a corepressor of ZEB1 to regulate E-cadherin transcription and is required for induction of epithelial-mesenchymal transition (EMT) by ZEB1.
SWI/SNF-related matrix-associated actin-dependent regulator of chromatin subfamily B member 1 (SMARCB1, UniProt Q12824). Core component of the BAF (hSWI/SNF) complex. This ATP-dependent chromatin-remodeling complex plays important roles in cell proliferation and differentiation, in cellular antiviral activities and inhibition of tumor formation. The BAF complex is able to create a stable, altered form of chromatin that constrains fewer negative supercoils than normal. This change in supercoiling would be due to the conversion of up to one-half of the nucleosomes on polynucleosomal arrays into asymmetric structures, termed altosomes, each composed of 2 histones octamers. Stimulates in vitro the remodeling activity of SMARCA4/BRG1/BAF190A. Involved in activation of CSF1 promoter. Belongs to the neural progenitors-specific chromatin remodeling complex (npBAF complex) and the neuron-specific chromatin remodeling complex (nBAF complex). During neural development a switch from a stem/progenitor to a post-mitotic chromatin remodeling mechanism occurs as neurons exit the cell cycle and become committed to their adult state. The transition from proliferating neural stem/progenitor cells to post-mitotic neurons requires a switch in subunit composition of the npBAF and nBAF complexes. As neural progenitors exit mitosis and differentiate into neurons, npBAF complexes which contain ACTL6A/BAF53A and PHF10/BAF45A, are exchanged for homologous alternative ACTL6B/BAF53B and DPF1/BAF45B or DPF3/BAF45C subunits in neuron-specific complexes (nBAF). The npBAF complex is essential for the self-renewal/proliferative capacity of the multipotent neural stem cells. The nBAF complex along with CREST plays a role regulating the activity of genes essential for dendrite growth (By similarity). Plays a key role in cell-cycle control and causes cell cycle arrest in G0/G1.
SWI/SNF complex subunit SMARCC1 (SMARCC1, UniProt Q92922). Involved in transcriptional activation and repression of select genes by chromatin remodeling (alteration of DNA-nucleosome topology). May stimulate the ATPase activity of the catalytic subunit of the complex. Belongs to the neural progenitors-specific chromatin remodeling complex (npBAF complex) and the neuron-specific chromatin remodeling complex (nBAF complex). During neural development a switch from a stem/progenitor to a post-mitotic chromatin remodeling mechanism occurs as neurons exit the cell cycle and become committed to their adult state. The transition from proliferating neural stem/progenitor cells to post-mitotic neurons requires a switch in subunit composition of the npBAF and nBAF complexes. As neural progenitors exit mitosis and differentiate into neurons, npBAF complexes which contain ACTL6A/BAF53A and PHF10/BAF45A, are exchanged for homologous alternative ACTL6B/BAF53B and DPF1/BAF45B or DPF3/BAF45C subunits in neuron-specific complexes (nBAF). The npBAF complex is essential for the self-renewal/proliferative capacity of the multipotent neural stem cells. The nBAF complex along with CREST plays a role regulating the activity of genes essential for dendrite growth (By similarity).
SWI/SNF complex subunit SMARCC2 (SMARCC2, UniProt Q8TAQ2). Involved in transcriptional activation and repression of select genes by chromatin remodeling (alteration of DNA-nucleosome topology). Can stimulate the ATPase activity of the catalytic subunit of these complexes. May be required for CoREST dependent repression of neuronal specific gene promoters in non-neuronal cells. Belongs to the neural progenitors-specific chromatin remodeling complex (npBAF complex) and the neuron-specific chromatin remodeling complex (nBAF complex). During neural development a switch from a stem/progenitor to a post-mitotic chromatin remodeling mechanism occurs as neurons exit the cell cycle and become committed to their adult state. The transition from proliferating neural stem/progenitor cells to post-mitotic neurons requires a switch in subunit composition of the npBAF and nBAF complexes. As neural progenitors exit mitosis and differentiate into neurons, npBAF complexes which contain ACTL6A/BAF53A and PHF10/BAF45A, are exchanged for homologous alternative ACTL6B/BAF53B and DPF1/BAF45B or DPF3/BAF45C subunits in neuron-specific complexes (nBAF). The npBAF complex is essential for the self-renewal/proliferative capacity of the multipotent neural stem cells. The nBAF complex along with CREST plays a role regulating the activity of genes essential for dendrite growth (By similarity).
SWI/SNF-related matrix-associated actin-dependent regulator of chromatin subfamily D member 1 (SMARCD1, UniProt Q96GM5). Involved in chromatin remodeling. Belongs to the neural progenitors-specific chromatin remodeling complex (npBAF complex) and the neuron-specific chromatin remodeling complex (nBAF complex). During neural development a switch from a stem/progenitor to a post-mitotic chromatin remodeling mechanism occurs as neurons exit the cell cycle and become committed to their adult state. The transition from proliferating neural stem/progenitor cells to post-mitotic neurons requires a switch in subunit composition of the npBAF and nBAF complexes. As neural progenitors exit mitosis and differentiate into neurons, npBAF complexes which contain ACTL6A/BAF53A and PHF10/BAF45A, are exchanged for homologous alternative ACTL6B/BAF53B and DPF1/BAF45B or DPF3/BAF45C subunits in neuron-specific complexes (nBAF). The npBAF complex is essential for the self-renewal/proliferative capacity of the multipotent neural stem cells. The nBAF complex along with CREST plays a role regulating the activity of genes essential for dendrite growth (By similarity). Has a strong influence on vitamin D-mediated transcriptional activity from an enhancer vitamin D receptor element (VDRE). May be a link between mammalian SWI-SNF-like chromatin remodeling complexes and the vitamin D receptor (VDR) heterodimer. Mediates critical interactions between nuclear receptors and the BRG1/SMARCA4 chromatin-remodeling complex for transactivation.
SWI/SNF-related matrix-associated actin-dependent regulator of chromatin subfamily E member 1 (SMARCE1, UniProt Q969G3). Involved in transcriptional activation and repression of select genes by chromatin remodeling (alteration of DNA-nucleosome topology). Belongs to the neural progenitors-specific chromatin remodeling complex (npBAF complex) and the neuron-specific chromatin remodeling complex (nBAF complex). During neural development a switch from a stem/progenitor to a post-mitotic chromatin remodeling mechanism occurs as neurons exit the cell cycle and become committed to their adult state. The transition from proliferating neural stem/progenitor cells to post-mitotic neurons requires a switch in subunit composition of the npBAF and nBAF complexes. As neural progenitors exit mitosis and differentiate into neurons, npBAF complexes which contain ACTL6A/BAF53A and PHF10/BAF45A, are exchanged for homologous alternative ACTL6B/BAF53B and DPF1/BAF45B or DPF3/BAF45C subunits in neuron-specific complexes (nBAF). The npBAF complex is essential for the self-renewal/proliferative capacity of the multipotent neural stem cells. The nBAF complex along with CREST plays a role regulating the activity of genes essential for dendrite growth (By similarity). Required for the coactivation of estrogen responsive promoters by Swi/Snf complexes and the SRC/p160 family of histone acetyltransferases (HATs). Also specifically interacts with the CoREST corepressor resulting in repression of neuronal specific gene promoters in non-neuronal cells.